# MFS transporter, ACS family, probable galactarate transporter
KEGG ortholog K12299
Symbol: garP

## Functional classification
  KEGG Orthology (KO) > Brite Hierarchies > Protein families: signaling and cellular processes > Transporters
  Transporters > Major facilitator superfamily (MFS) > Organic acid transporters > Anion:cation symporter (ACS) family

## Genes in model organisms
  Escherichia coli K-12 MG1655: garP

## Cross-references
  COG: COG2271
  TC: 2.A.1.14.14

## References
  Monterrubio R et al. A common regulator for the operons encoding the enzymes involved in D-galactarate, D-glucarate, and D-glycerate utilization in Escherichia coli. J Bacteriol 182:2672-4 (2000) PMID:10762278
